Methionine degradation
Saccharomyces cerevisiae pathway, WikiPathways WP46
Classified as: methionine degradation pathway; classic metabolic pathway

Cysteine and methionine are sulfur-containing amino acids. Cysteine is synthesized from serine through different pathways in different organism groups. In bacteria and plants, cysteine is converted from serine (via acetylserine) by transfer of hydrogen sulfide. In animals, methionine-derived homocysteine is used as sulfur source and its condensation product with serine (cystathionine) is converted to cysteine. Cysteine is metabolized to pyruvate in multiple routes. Methionine is an essential amino acid, which animals cannot synthesize. 

Description from KEGG.

Steps of the pathway:
- L-methionine + (ATP, H₂O) => S-adenosyl-L-methionine + (phosphate, diphosphate) (catalysed by (SAM1, SAM2))
- S-adenosyl-L-methionine + a demethylated methyl acceptor => S-adenosyl-L-homocysteine + a methylated methyl acceptor (H⁺)
- S-adenosyl-L-homocysteine + H₂O => homocysteine + adenosine (catalysed by SAH1)

Gene products (3): SAM1, SAH1, SAM2

Small molecules: phosphate, L-methionine, homocysteine, adenosine, diphosphate, ATP, S-adenosyl-L-methionine, S-adenosyl-L-homocysteine, H⁺, H₂O

References:
- Cysteine and methionine metabolism KEGG. URL https://www.genome.jp/pathway/sce00270
- YeastPathways YeastPathways. URL https://pathway.yeastgenome.org/
- Thomas D et al. (1997) Metabolism of sulfur amino acids in Saccharomyces cerevisiae. Microbiol Mol Biol Rev. PMID 9409150